Reaction catalysed:
- sulfoacetaldehyde + NAD(+) + H2O = sulfoacetate + NADH + 2 H(+)
Rhea reactions: sulfoacetaldehyde + NAD(+) + H2O = sulfoacetate + NADH + 2 H(+) (RHEA:25637)

Swiss-Prot proteins (1 in 1 organisms):
- Neptuniibacter caesariensis: safD (Q2BN77)

This is EC 1.2.1.73, sulfoacetaldehyde dehydrogenase.
Class: Oxidoreductases (EC 1.-.-.-) > Acting on the aldehyde or oxo group of donors (EC 1.2.-.-) > With NAD(+) or NADP(+) as acceptor (EC 1.2.1.-)
Comments:
- Part of a bacterial pathway that can utilize the amino group of taurine as a sole source of nitrogen for growth.
- At physiological concentrations, NAD(+) cannot be replaced by NADP(+).
- Specific for sulfoacetaldehyde, as formaldehyde, acetaldehyde, betaine aldehyde, propanal, glyceraldehyde, phosphonoaldehyde, glyoxylate, glycolaldehyde and 2-oxobutyrate are not substrates.
